Caption: Expression pattern and interaction of SDEG involved in canonical IFN signaling pathway in the cavitary granulomas with numerous (A) or scanty (B) AFB. For both (A) and (B), the up-regulated SDEG are in red and down-regulated SDEG are in green and the intensity of the color is proportional to their expression level (i.e., stronger expression is represented as dark shades).
Paper: Lesion-Specific Immune Response in Granulomas of Patients with Pulmonary Tuberculosis: A Pilot Study. Selvakumar Subbian, et al. PLoS One. 2015;10(7):e0132249. PMC4489805, F4
Pathway figure: Lesion-Specific Immune Response in Granulomas of Patients with Pulmonary Tuberculosis: A Pilot Study
